GM3
KEGG glycan G01185
Also called: (Gal)1 (Glc)1 (Neu5Ac)1 (Cer)1

Properties
* Mass: 615.5 (Cer)
* Composition: (Gal)1 (Glc)1 (Neu5Ac)1 (Cer)1

Classification
* Lipids > SP  Sphingolipids > SP06 Acidic glycosphingolipids > SP0601 Gangliosides

Comment
* Same as: C04740

Cross-references
* CCSD
* GlyTouCan: G28868ZC
* JCGGDB: JCGG-STR025514
* LipidBank: GSG3055
